Ortholog: urea transport system permease protein
KEGG ortholog K11961
Symbol: urtC

## Pathways
  ABC transporters (map02010)

## Functional classification
  KEGG Orthology (KO) > Brite Hierarchies > Protein families: signaling and cellular processes > Transporters
  Transporters > ABC transporters, prokaryotic type > Phosphate and amino acid transporters > Urea transporter

## Genes in model organisms
  Pseudomonas aeruginosa PAO1: PA4860
  Synechocystis sp. PCC 6803: slr1201

## Cross-references
  COG: COG4177
  TC: 3.A.1.4.4 3.A.1.4.5

## References
  Valladares A et al. An ABC-type, high-affinity urea permease identified in cyanobacteria. Mol Microbiol 43:703-15 (2002) doi:10.1046/j.1365-2958.2002.02778.x
  Beckers G et al. Molecular identification of the urea uptake system and transcriptional analysis of urea transporter- and urease-encoding genes in Corynebacterium glutamicum. J Bacteriol 186:7645-52 (2004) doi:10.1128/JB.186.22.7645-7652.2004
